CYP2C8
Organism: Homo sapiens
Identifier: P10632
Protein name: Cytochrome P450 2C8

Regulation collected from pathway and interaction resources:
HNF4A (Hepatocyte nuclear factor 4-alpha) induces transcription of CYP2C8 [ARACNe-GTEx, DoRothEA-A, ExTRI, HOCOMOCO, HTRI, HTRIdb, JASPAR, PAZAR, TFe, TRRUST, DoRothEA confidence A; PMID 15933212, 20086032]
NR1I2 (Nuclear receptor subfamily 1 group I member 2) induces transcription of CYP2C8 [ExTRI, TRRUST, DoRothEA confidence D; PMID 15933212, 18096673]
NR3C1 (Glucocorticoid receptor) induces transcription of CYP2C8 [ExTRI, GEREDB, NTNU.Curated; PMID 15933212]
RORC (Nuclear receptor ROR-gamma) induces transcription of CYP2C8 [ExTRI, GEREDB, NTNU.Curated; PMID 19164466]
Transcription factors without a cited paper, each regulates transcription of CYP2C8: FOXA3 [TFe, DoRothEA confidence A]
hsa-miR-103a-3p targets the mRNA of CYP2C8 [miRTarBase; PMID 22723340]
hsa-miR-107 targets the mRNA of CYP2C8 [miRTarBase; PMID 22723340]
Small molecules without a cited paper, each acts on CYP2C8: 10113978, 216239, 3385, 60750, 9854073 [CancerDrugsDB]
Binding partners, no direction known: CYP2C8 [HINT, Lit-BM-17; PMID 14676196, 18413310]

Intercellular roles and location: intracellular, receptor, transmembrane